MNXR100898: KDO(2)-Lipid IV(A) 3-O-deacetylase (n-C14:0) (extracellular membrane)

Reaction: alpha-Kdo-(2->4)-alpha-Kdo-(2->6)-lipid IVA (E. coli) + H2O = 3-hydroxy tetradecanoate (n-C14:0) + alpha-Kdo-(2->4)-alpha-Kdo-(2->6)-lipid IVB
Not balanced or not checked.
Compounds:
- alpha-Kdo-(2->4)-alpha-Kdo-(2->6)-lipid IVA (E. coli) (MNXM1104740; chebi:60365), C84H148N2O37P2, charge -6, SMILES CCCCCCCCCCC[C@@H](O)CC(=O)N[C@H]1[C@H](OC[C@H]2O[C@H](OP(=O)([O-])[O-])[C@H](NC(=O)C[C@H](O)CCCCCCCCCCC)[C@@H](OC(=O)C[C@H](O)CCCCCCCCCCC)[C@@H]2O)O[C@H](CO[C@]2(C(=O)[O-])C[C@@H](O[C@]3(C(=O)[O-])C[C@@H](O)[C@@H](O)[C@@H]([C@H](O)CO)O3)[C@@H](O)[C@@H]([C@H](O)CO)O2)[C@@H](OP(=O)([O-])[O-])[C@@H]1OC(=O)C[C@H](O)CCCCCCCCCCC
- H2O (WATER; mnx:WATER), H2O, charge 0, SMILES [H]O[H]
- 3-hydroxy tetradecanoate (n-C14:0) (MNXM146921; biggM:3httdca)
- alpha-Kdo-(2->4)-alpha-Kdo-(2->6)-lipid IVB (MNXM58987; metacycM:CPD-3861), C100H178N2O38P2, charge -6, SMILES CCCCCCCCCCCCCCCC(=O)O[C@H](CCCCCCCCCCC)CC(=O)N[C@H]1[C@@H](OP(=O)([O-])[O-])O[C@H](CO[C@@H]2O[C@H](CO[C@]3(C(=O)[O-])C[C@@H](O[C@]4(C(=O)[O-])C[C@@H](O)[C@@H](O)[C@@H]([C@H](O)CO)O4)[C@@H](O)[C@@H]([C@H](O)CO)O3)[C@@H](OP(=O)([O-])[O-])[C@H](OC(=O)C[C@H](O)CCCCCCCCCCC)[C@H]2NC(=O)C[C@H](O)CCCCCCCCCCC)[C@@H](O)[C@@H]1OC(=O)C[C@H](O)CCCCCCCCCCC

The same reaction in each source database:
- BiGG K2L4A3ODAex (KDO(2)-Lipid IV(A) 3-O-deacetylase (n-C14:0) (extracellular membrane)): H+ + 3-hydroxy tetradecanoate (n-C14:0) + KDO(2)-lipid IV(B) = H2O H2O + KDO(2)-lipid IV(A)
